TLE4: innate immunity interactions
Curated in InnateDB. Organism: Homo sapiens.

- EGR1 interacts with TLE4 (physical association; TLE4 dna). chromatin immunoprecipitation assay, prostate cancer cell line, PMID 19032775